Curated chemical-gene interactions, Comparative Toxicogenomics Database
Organism: Bos taurus

The compound results in increased activity of protein:
- LOX (PMID 25044713)

Interactions in context:
- Ascorbic Acid inhibits the reaction [the compound promotes the reaction [S100B protein binds to S100B protein]] (PMID 10666291)
- the compound promotes the reaction [S100B protein binds to S100B protein] (PMID 10666291)

Compound: cupric chloride (MeSH C029892)
